Relations of Homo sapiens NMNAT3 in Comparative Toxicogenomics Database, through Pathway Commons
Pathway Commons computed the links between genes from records about chemicals. Many just mean that two genes share a chemical or a treatment in the cited papers.

NMNAT3 has its expression controlled by TGFB1 [PMID 30165855].
NMNAT3 is affected by 17beta-estradiol [PMID 30165855]; 4,4'-sulfonyldiphenol [PMID 31601247]; 5-aza-2'-deoxycytidine [PMID 21095227]; Aflatoxin B2 alpha [PMID 30157460]; CGP 52608 [PMID 28238834]; aristolochic acid A [PMID 33212167]; benzo[a]pyrene [PMID 19770486, 26238291, 27901495, 30157460, 32234424]; benzo[a]pyrene diol epoxide I [PMID 26238291]; bisphenol A [PMID 31601247]; cadmium atom [PMID 35301059]; cisplatin [PMID 27392435]; dinophysistoxin 1 [PMID 28939011]; disodium selenite [PMID 18175754]; doxorubicin [PMID 29803840]; entinostat [PMID 27188386]; hydrogen peroxide [PMID 18951874]; lead(0) [PMID 28903495]; nickel atom [PMID 24768652, 25583101]; paracetamol [PMID 25704631]; rotenone [PMID 29955902]; triclosan [PMID 30510588]; urethane [PMID 28818685]; valproic acid [PMID 23179753, 27188386, 29154799]; vorinostat [PMID 27188386].
NMNAT3 is in a complex with RORA.